Causal activity model. Organism: Danio rerio.

1. DNA-binding transcription factor activity, enabled by e2f5 [direct assay: PMID 32196499]
   input: dmc1 [PMID 32196499]
   is causally upstream of or within male meiosis I [mutant phenotype: PMID 32196499]

2. activity of e2f5 [mutant phenotype: PMID 32196499]
   is causally upstream of or within female somatic sex determination [mutant phenotype: PMID 32196499]

3. activity of e2f5 [mutant phenotype: PMID 32196499]
   is causally upstream of or within multi-ciliated epithelial cell differentiation [mutant phenotype: PMID 32196499]

Gene products: dmc1, e2f5

Model: ZDB-PUB-200403-138 e2f5 Drer